Curated chemical-gene interactions, Comparative Toxicogenomics Database
Organism: Homo sapiens

The compound results in increased expression of mRNA:
- ABCB1, CYP3A4, NR1I2 (PMID 32092453)

The compound results in increased expression of protein:
- CYP1A1, CYP1A2 (PMID 31201936)

The compound binds to protein:
- NR1I2 (PMID 32092453)

Interactions in context:
- the compound inhibits the reaction [Tetrachlorodibenzodioxin results in increased activity of CYP1A1 protein] (PMID 31201936)
- NR1I2 protein affects the reaction [the compound results in increased expression of CYP3A4 mRNA] (PMID 32092453)

Compound: 2-methylindole (MeSH C022958)
